Comparative physiological, transcriptomic, and WGCNA analyses reveal the key genes and regulatory pathways associated with drought tolerance in Tartary buckwheat
Comparative physiological, transcriptomic, and WGCNA analyses reveal the key genes and regulatory pathways associated with drought tolerance in Tartary buckwheat. Heng-Ling Meng, et al. Front Plant Sci. 2022;13:985088. PMC9575659, F9

The regulatory network of potential drought-resistant TFs in XZSN. TFs (bZIP-2 and bZIP-3), labeled by a red circle, represents the homologs of key TFs (ABFs) of the abscisic acid (ABA) signal pathway in Arabidopsis.

Automatic matches of the figure's words to Homo sapiens gene names (unchecked): HSF2, HSF4, CPP
